MIDEAS: pathway-derived functional interactions
Reactome functional interaction network. Organism: Homo sapiens.

MIDEAS is acted on by [expression control] CEBPB, E2F1, ELK4, EP300, ESR1, FOXA1, GATA2, NFKB1.